MNXR203236: reaction in the MetaNetX namespace

Reaction: a fatty acid (MNXM1371144) + NADPH (MNXM738702) = a fatty aldehyde (MNXM53135) + NADP(+) (MNXM5) + H2O (WATER)
Not balanced or not checked.
Compounds:
- a fatty acid (MNXM1371144; chebi:28868), CO2*, charge -1, SMILES [*]C(=O)[O-]
- NADPH (MNXM738702; chebi:57783), C21H26N7O17P3, charge -4, SMILES NC(=O)C1=CN([C@@H]2O[C@H](COP(=O)([O-])OP(=O)([O-])OC[C@H]3O[C@@H](N4C=NC5=C4N=CN=C5N)[C@H](OP(=O)([O-])[O-])[C@@H]3O)[C@@H](O)[C@H]2O)C=CC1
- a fatty aldehyde (MNXM53135; chebi:35746), CHO*, charge 0, SMILES [*]C=O
- NADP(+) (MNXM5; chebi:58349), C21H25N7O17P3, charge -3, SMILES NC(=O)C1=CC=C[N+]([C@@H]2O[C@H](COP(=O)([O-])OP(=O)([O-])OC[C@H]3O[C@@H](N4C=NC5=C4N=CN=C5N)[C@H](OP(=O)([O-])[O-])[C@@H]3O)[C@@H](O)[C@H]2O)=C1
- H2O (WATER; mnx:WATER), H2O, charge 0, SMILES [H]O[H]

The same reaction in each source database:
- Rhea 80823: a fatty aldehyde + NADP(+) + H2O = a fatty acid + NADPH + 2 H(+)
